Organisms with evidence: Glycine max, Populus trichocarpa, Arabidopsis thaliana
Source: PlantCyc 17.0

Reactions in order:
1. 2 glutathione + hydrogen peroxide => glutathione disulfide + 2 H2O (EC 1.11.1.9)
   enzyme: glutathione peroxidase [Arabidopsis thaliana], encoded by GSTF9 (AT2G30860)
   follows step 3
2. 2 glutathione + a hydroperoxy-fatty-acyl-[lipid] => glutathione disulfide + a hydroxy-fatty-acyl-[lipid] + H2O (EC 1.11.1.12)
   enzyme: phospholipid-hydroperoxide glutathione peroxidase [Arabidopsis thaliana], encoded by GPX6 (AT4G11600); located in cytosol, mitochondrion; evidence: PMID 9511228, 14617062. Note: The cDNA encoding phospholipid hydroperoxide glutathione peroxidase (PHGPX) that catalyzes the reduction of hydroperoxides of phospholipids has been identified in Arabidopsis thaliana. The expression pattern of the gene under NaCl and Al/Fe stress was investigated. The 3 and 4.5 times higher expression, respectively was indicative for a response of the gene to oxidative stress. The gene encodes mitochondrial and cytosolic isoforms by alternative initiation and is expressed throughout development in most tissues.
   follows step 3
3. glutathione disulfide + NADPH + H+ => 2 glutathione + NADP+ (EC 1.8.1.7)
   enzyme: glutathione reductase [Pisum sativum], gene not recorded. Note: Glutathione reductase activity has been detected in pea chloroplast, mitochondrion and cytosol. The chloroplast isoform accounts for 77% of total enzyme activity in pea leaves, whereas the mitochondrial isoform and cytosolic isoform accounts for 3% and 20% respectively. The three isoforms migrate as a single band on SDS-PAGE and each has a molecular weight of 55 KDa. Characterization of the chloroplast isoform indicates there are in fact five forms with pIs ranging from 5.6 to 6.3. Characterization of the mitochondrial isoform indicates there are three forms with pIs ranging from 6.3 to 6.5. The multiple forms do not represent different oxidation states nor posttranslational modifications. Glutathione reductase has also been purified and characterized from other plants. Two isoforms were reported in Eastern white pine and they appear to be homodimers.
   enzyme: glutathione-disulfide reductase [Arabidopsis thaliana], gene not recorded. Note: The cDNA encoding glutathione reductase (GR) has been identified in Arabidopsis thaliana; the enzyme was purified to homogeneity and characterized with regard to its kinetic parameters. Glutathione reductase catalyzes the reversible conversion of glutathione disulfide to glutathione using NADPH as an electron donor. Genomic southern analysis indicates that GR exists as a single copy gene in Arabidopsis thaliana.
   follows step 1

Genes (2): GSTF9, GPX6

The pathway described above is: glutathione-peroxide redox reactions

Identifier: PWY-4081
Pathway class: Reductant Biosynthesis
Linked pathways: glutathione disulfide -> assimilatory sulfate reduction II; glutathione -> γ-glutamyl cycle -> glutathione biosynthesis
References: PMID 9301122, 18096061, 17963819, 11706208, 11867229, 14617062, 17096689, 9511228

Summary:
General background: Within their life cycle plants are constantly confronted with the production of reactive oxygen species (ROS) generated in several metabolic processes such as photosynthesis and respiration. Plants have developed a sophisticated defense system including non-enzymatic and highly efficient enzymatic mechanisms to be protected from oxidative damage [PMID 11867229]. Thiols such as the main thiol and reductant in plants glutathione are involved in the detoxification of ROS and related stress factors maintaining the redox balance of the cell (see γ-glutamyl cycle). About the pathway: This pathway shows the reduction of various molecules such as peroxides, or protein-disulfides that are formed from two molecules of glutathione (GSH) and are condensed into the oxidized form of glutathione disulfide (GSSG). The Arabidopsis genome contains a small group of 8 genes encoding for glutathione peroxidases (GLX1-8) which have been shown to be expressed in various cell compartments [PMID 14617062] [PMID 17096689]. Amongst those GLX6 has been demonstrated to catalyze the reduction of hydroperoxides of phospholipids, hence acting as a phospholipid hydroperoxide glutathione peroxidase (PHGPX) (EC 1.11.1.12) in both mitochondria and cytosol [PMID 9511228] [PMID 14617062]. The exact molecular function of most of the remaining glutathione peroxidases remain to be experimentally verified, but it has been suggested that those isoenzymes may function to detoxify hydrogen peroxide using thioredoxin instead of glutathione [PMID 17096689]. The back reaction from GSSG to GSH is catalyzed by glutathione reductase. The gene encoding this enzyme has been identified and characterized in Arabidopsis thaliana. Genomic southern analysis indicates that GR exists as a single copy gene in Arabidopsis thaliana.
